P. falciparum proteins with no orthologs in H. sapiens (part 3 of 4)

Organism: Plasmodium falciparum 3D7
Source: Malaria Parasite Metabolic Pathways (MPMP)

Proteins in the map (part 3 of 4):
- PF3D7_1025700
- PF3D7_1025800: respiratory chain complex 4 associated protein 2
- PF3D7_1025900: conserved protein, unknown function
- PF3D7_1026000
- PF3D7_1026100
- PF3D7_1026200: conserved Plasmodium protein, unknown function
- PF3D7_1026300
- PF3D7_1026500
- PF3D7_1026600: Armadillo-type fold
- PF3D7_1026900: biotin-protein ligase 1
- PF3D7_1027300: peroxiredoxin merozoite capping protein 1
- PF3D7_1028100: protoporphyrinogen oxidase
- PF3D7_1028500: partial cstf domain-containing protein, putative
- PF3D7_1028600: conserved Plasmodium protein, unknown function
- PF3D7_1028700: merozoite TRAP-like protein
- PF3D7_1028800
- PF3D7_1029100
- PF3D7_1029200: WD repeat-containing protein, putative
- PF3D7_1029300
- PF3D7_1029400: LEM3/CDC50 family protein, putative
- PF3D7_1029500
- PF3D7_1029800: heptatricopeptide repeat and rap domain-containing protein, putative
- PF3D7_1030200: claudin-like apicomplexan microneme protein
- PF3D7_1030300: conserved Plasmodium protein, unknown function
- PF3D7_1030400: conserved Plasmodium protein, unknown function
- PF3D7_1030700: RNA methyltransferase, putative
- PF3D7_1030900: ookinete surface protein p28
- PF3D7_1031000: ookinete surface protein p25
- PF3D7_1031100
- PF3D7_1031600: gametocyte exported protein 15 conserved Plasmodium protein, unknown function
- PF3D7_1031800: conserved Plasmodium protein, unknown function
- PF3D7_1031900
- PF3D7_1032000: ribosome maturation factor RimM, putative
- PF3D7_1032300: conserved Plasmodium protein, unknown function
- PF3D7_1033000: heptatricopeptide repeat-containing protein hpr1, putative
- PF3D7_1033300: conserved Plasmodium protein, unknown function
- PF3D7_1033400: haloacid dehalogenase-like hydrolase
- PF3D7_1034100: conserved Plasmodium protein, unknown function
- PF3D7_1034300: thioredoxin-like associated protein 2, putative
- PF3D7_1034500: armadillo repeat protein, putative
- PF3D7_1034600: translation initiation factor IF-3, putative
- PF3D7_1034800
- PF3D7_1035100: probable protein, unknown function
- PF3D7_1035300: glutamate-rich protein GLURP
- PF3D7_1035500: merozoite surface protein 6
- PF3D7_1035600: merozoite surface protein
- PF3D7_1035700: duffy binding-like merozoite surface protein
- PF3D7_1035900: merozoites-associated armadillo repeats protein
- PF3D7_1036000: merozoite surface protein 11
- PF3D7_1036300: merozoite surface protein
- PF3D7_1036400: liver stage antigen 1
- PF3D7_1036600: conserved Plasmodium protein, unknown function
- PF3D7_1036900: conserved Plasmodium protein, unknown function
- PF3D7_1037200
- PF3D7_1037900
- PF3D7_1038000: antigen UB05
- PF3D7_1038200
- PF3D7_1038500: Plasmodium exported protein, unknown function
- PF3D7_1038600: Plasmodium exported protein, unknown function
- PF3D7_1038900: esterase, putative
- PF3D7_1039700: Pfmc-2TM Maurer's cleft two transmembrane protein
- PF3D7_1039800: Plasmodium exported protein (hyp4), unknown function exported protein family 3
- PF3D7_1039900: Plasmodium exported protein (hyp5), unknown function exported protein family 4
- PF3D7_1040000: rifin
- PF3D7_1040100: rifin
- PF3D7_1040200: PIR protein stevor
- PF3D7_1040400: rifin
- PF3D7_1040500: rifin
- PF3D7_1040600: rifin
- PF3D7_1040700: PIR protein rifin
- PF3D7_1040900: PIR protein rifin
- PF3D7_1041100: rifin PIR protein
- PF3D7_1041200: rifin PIR protein
- PF3D7_1041300: erythrocyte membrane protein 1, PfEMP1
- PF3D7_1100100: erythrocyte membrane protein 1, PfEMP1
- PF3D7_1100300: rifin
- PF3D7_1100400: rifin
- PF3D7_1100800: Pfmc-2TM Maurer's cleft two transmembrane protein
- PF3D7_1100900: RESA-like protein, pseudogene
- PF3D7_1101100: PIR protein rifin
- PF3D7_1101200: rifin
- PF3D7_1101300: rifin
- PF3D7_1101500: Plasmodium exported protein (hyp5), unknown function exported protein family 4
- PF3D7_1101600: exported protein family 3 Plasmodium exported protein (hyp4), unknown function
- PF3D7_1101700: Pfmc-2TM Maurer's cleft two transmembrane protein
- PF3D7_1101800: exported protein family 1
- PF3D7_1102300: Plasmodium exported protein, unknown function
- PF3D7_1102500: gametocyte exported protein 2 Plasmodium exported protein (PHISTb), unknown function
- PF3D7_1102600: gametocyte exported protein 14 Plasmodium exported protein, unknown function
- PF3D7_1102700: early transcribed membrane protein 11.1
- PF3D7_1102800: early transcribed membrane protein 11.2
- PF3D7_1102900: Plasmodium exported protein (hyp11), unknown function
- PF3D7_1103000: conserved Plasmodium protein, unknown function
- PF3D7_1103900: riia domain-containing protein, putative
- PF3D7_1104100: syntaxin, Qa-SNARE family
- PF3D7_1104300: RNA poymerase III transcription initiatin factor B
- PF3D7_1104800: metabolite/drug transporter, putative
- PF3D7_1105600: translocon component PTEX88
- PF3D7_1105900: conserved Plasmodium membrane protein, unknown function
- PF3D7_1106100: ribosomal protein s15, apicoplast, putative
- PF3D7_1106200: conserved Plasmodium protein, unknown function
- PF3D7_1106400
- PF3D7_1106900: conserved Plasmodium protein, unknown function
- PF3D7_1107600
- PF3D7_1107800: AP2 domain transcription factor, putative
- PF3D7_1108100
- PF3D7_1108800
- PF3D7_1109100
- PF3D7_1109200: conserved Plasmodium protein, unknown function
- PF3D7_1110000
- PF3D7_1110400: RNA-binding protein, putative
- PF3D7_1110800
- PF3D7_1111400: conserved Plasmodium protein, unknown function
- PF3D7_1111900: Josephin domain-containing protein, putative
- PF3D7_1112000
- PF3D7_1112300
- PF3D7_1112700: conserved Plasmodium protein, unknown function
- PF3D7_1112900: conserved protein, unknown function
- PF3D7_1113000: conserved Plasmodium protein, unknown function
- PF3D7_1113200
- PF3D7_1113600
- PF3D7_1113800: conserved Plasmodium membrane protein, unknown function
- PF3D7_1114400: rap protein, putative
- PF3D7_1114500
- PF3D7_1114600
- PF3D7_1114900: filamin domain-containing protein, putative
- PF3D7_1115000
- PF3D7_1115100: conserved Plasmodium protein, unknown function
- PF3D7_1115800: conserved Plasmodium protein, unknown function
- PF3D7_1116200: pyridoxine biosynthesis protein PDX2
- PF3D7_1116400: guanine nucleotide-exchange factor SEC12
- PF3D7_1116500: folate transporter 2 FT2
- PF3D7_1116900: conserved Plasmodium protein, unknown function
- PF3D7_1117000: mfs domain-containing protein p115, putative
- PF3D7_1117200
- PF3D7_1117300
- PF3D7_1117400: conserved Plasmodium protein, unknown function
- PF3D7_1117900: conserved Plasmodium protein, unknown function
- PF3D7_1118000: conserved Plasmodium protein, unknown function
- PF3D7_1118400: haloacid dehalogenase-like hydrolase, putative
- PF3D7_1118700: myosin light chain B
- PF3D7_1118900: conserved Plasmodium protein, unknown function
- PF3D7_1120200
- PF3D7_1120700: conserved Plasmodium protein, unknown function
- PF3D7_1120800
- PF3D7_1120900: heat shock factor-binding protein 1
- PF3D7_1121200: conserved Plasmodium protein, unknown function
- PF3D7_1121500
- PF3D7_1121600: parasitophorous vacuole membrane antigen QF 116 exported protein 1 circumsporozoite-related antigen
- PF3D7_1122000
- PF3D7_1122300: conserved Plasmodium protein, unknown function
- PF3D7_1122400: conserved Plasmodium protein, unknown function
- PF3D7_1122500: kelch13 interaction candidate kic10
- PF3D7_1122700
- PF3D7_1123500: Golgi protein 2
- PF3D7_1123700: ribosomal protein l37, mitochondrial, putative
- PF3D7_1125000
- PF3D7_1125100: ATP synthase F0 subunit b-like protein
- PF3D7_1125200: ubiquitin-like domain-containing protein, putative
- PF3D7_1125600: respiratory chain complex 4 associated protein 1
- PF3D7_1125900: XTBD domain-containing protein, putative (
- PF3D7_1126300: DnaJ protein, putative
- PF3D7_1126400: mediator of RNA polymerase II transcription subunit 21
- PF3D7_1126500
- PF3D7_1127000: protein phosphatase, putative
- PF3D7_1127200
- PF3D7_1127400
- PF3D7_1127700: conserved Plasmodium protein, unknown function
- PF3D7_1127800: TFIIS central domain-containing protein, putative
- PF3D7_1128000
- PF3D7_1128300: ATP-dependent 6-phosphofructokinase
- PF3D7_1128900
- PF3D7_1129100: parasitophorous vacuolar protein 1
- PF3D7_1129300: conserved Plasmodium protein, unknown function
- PF3D7_1129700: conserved Plasmodium protein, unknown function
- PF3D7_1129800
- PF3D7_1129900: apicomplexan amino acid transporter apiat4
- PF3D7_1130500: conserved oligomeric Golgi complex subunit 2
- PF3D7_1130900: conserved Plasmodium protein, unknown function
- PF3D7_1131000: RNA-binding protein s1, putative
- PF3D7_1131200: conserved Plasmodium protein, unknown function
- PF3D7_1131300
- PF3D7_1131400: conserved Plasmodium protein, unknown function
- PF3D7_1131500: conserved Plasmodium protein, unknown function
- PF3D7_1131700
- PF3D7_1131900
- PF3D7_1132100: RNA-binding protein, putative
- PF3D7_1132300: nucleic acid binding protein, putative
- PF3D7_1132400: conserved Plasmodium membrane protein, unknown function
- PF3D7_1133000: conserved Plasmodium protein, unknown function
- PF3D7_1133100
- PF3D7_1133400: apical membrane antigen 1
- PF3D7_1133600: conserved Plasmodium protein, unknown function
- PF3D7_1134200
- PF3D7_1134300: erythrocyte membrane and merozoite antigen emma1
- PF3D7_1134400: conserved Plasmodium protein, unknown function
- PF3D7_1134900
- PF3D7_1135000: PQ-loop repeat-containing protein
- PF3D7_1135300: conserved Plasmodium membrane protein, unknown function
- PF3D7_1135500: RNA-binding protein, putative
- PF3D7_1135700: conserved Plasmodium protein, unknown function
- PF3D7_1136100
- PF3D7_1136200: conserved Plasmodium protein, unknown function
- PF3D7_1136400: signal recognition particle subunit SRP72, putative
- PF3D7_1136600: conserved Plasmodium protein, unknown function
- PF3D7_1136700: armadillo-interacting protein aip
- PF3D7_1137200: basal complex transmembrane protein 1
- PF3D7_1137600
- PF3D7_1137700: calcium-binding protein, putative
- PF3D7_1137800: sporozoite surface protein essential for liver stage development, putative
- PF3D7_1137900: conserved Plasmodium protein, unknown function
- PF3D7_1138300
- PF3D7_1138700: kelch13 interaction candidate kic5
- PF3D7_1139200: vps9 domain-containing protein, putative
- PF3D7_1139300: ap2 domain transcription factor ap2-g5, putative
- PF3D7_1139600
- PF3D7_1139800: conserved Plasmodium protein, unknown function
- PF3D7_1140000: carbonic anhydrase
- PF3D7_1140200: conserved Plasmodium protein, unknown function
- PF3D7_1140800
- PF3D7_1140900: ndp1 protein, putative
- PF3D7_1141000
- PF3D7_1141100: conserved Plasmodium protein, unknown function
- PF3D7_1141200: ATP synthase-associated protein
- PF3D7_1141300: apical polar ring protein apr1, putative
- PF3D7_1141500
- PF3D7_1141900: inner membrane complex protein 1b, putative
- PF3D7_1142000: heptatricopeptide repeat-containing protein, putative
- PF3D7_1142500: 60S ribosomal protein L28
- PF3D7_1142800: ATP synthase-associated protein, ATPTG6
- PF3D7_1142900
- PF3D7_1143600
- PF3D7_1144100: mitochondrial large subunit ribosomal protein, putative
- PF3D7_1144200: conserved Plasmodium protein, unknown function
- PF3D7_1144300: 60S ribosomal protein L41
- PF3D7_1144400: conserved Plasmodium protein, unknown function
- PF3D7_1144600: transcription initiation factor IIF subunit beta, putative
- PF3D7_1144700: apicoplast import protein Tic20, putative
- PF3D7_1144800: conserved Plasmodium protein, unknown function
- PF3D7_1145000
- PF3D7_1145800: conserved Plasmodium protein, unknown function
- PF3D7_1145900: conserved Plasmodium protein, unknown function
- PF3D7_1146100: ph-like domain-containing protein, putative
- PF3D7_1146200: conserved Plasmodium protein, unknown function
- PF3D7_1146300: conserved Plasmodium protein, unknown function
- PF3D7_1146800: conserved Plasmodium protein, unknown function
- PF3D7_1147000: sporozoite and liver stage asparagine-rich protein sporozoite asparagine-rich protein
- PF3D7_1147300: conserved Plasmodium protein, unknown function
- PF3D7_1147400: protein farnesyltransferase subunit beta
- PF3D7_1147600: conserved Plasmodium protein, unknown function
- PF3D7_1147700: ATP synthase subunit delta, mitochondrial, putative
- PF3D7_1147900: peroxisome assembly protein 22, putative
- PF3D7_1148700: Plasmodium exported protein (PHISTc), unknown function gametocyte exported protein 12
- PF3D7_1148800: Plasmodium exported protein (hyp11), unknown function
- PF3D7_1149100: Plasmodium exported protein, unknown function
- PF3D7_1149400: Plasmodium exported protein, unknown function
- PF3D7_1149700: Plasmodium exported protein (PHISTa), unknown function
- PF3D7_1149900: stevor PIR protein
- PF3D7_1150000: PIR protein rifin
- PF3D7_1150200: rifin PIR protein
- PF3D7_1150300: rifin
- PF3D7_1200100: erythrocyte membrane protein 1, PfEMP1
- PF3D7_1200200: PIR protein rifin
- PF3D7_1200300: PIR protein rifin
- PF3D7_1200400: erythrocyte membrane protein 1, PfEMP1
- PF3D7_1200500: rifin
- PF3D7_1200600: erythrocyte membrane protein 1, PfEMP1
- PF3D7_1200900: Plasmodium exported protein (PHISTc), unknown function
- PF3D7_1201300: liver stage associated protein 1 early transcribed membrane protein
- PF3D7_1201400: Plasmodium exported protein, unknown function
- PF3D7_1201700: conserved Plasmodium membrane protein, unknown function
- PF3D7_1201900
- PF3D7_1202800: conserved Plasmodium protein, unknown function
- PF3D7_1203100: conserved Plasmodium protein, unknown function
- PF3D7_1203200: signal recognition particle subunit SRP14
- PF3D7_1203300: tbcc domain-containing protein, putative
- PF3D7_1203400: major facilitator superfamily domain-containing protein, MFS4
- PF3D7_1204000: conserved Plasmodium protein, unknown function
- PF3D7_1204100
- PF3D7_1204200: conserved Plasmodium protein, unknown function
- PF3D7_1204400
- PF3D7_1204500
- PF3D7_1204700
- PF3D7_1204900
- PF3D7_1205000
- PF3D7_1205200: morn1-associated had phosphatase, putative
- PF3D7_1206000: shewanella-like protein phosphatase 2
- PF3D7_1206800: conserved Plasmodium protein, unknown function
- PF3D7_1206900
- PF3D7_1207200: zinc finger protein, putative
- PF3D7_1207300: limp protein, putative
- PF3D7_1207400
- PF3D7_1207500: RNA-binding protein, putative
- PF3D7_1207800: conserved Plasmodium protein, unknown function
- PF3D7_1207900
- PF3D7_1208000: ribosomal protein L29, apicoplast, putative
- PF3D7_1208400: amino acid transporter, putative
- PF3D7_1208500: conserved Plasmodium protein, unknown function
- PF3D7_1208700
- PF3D7_1209100: conserved Plasmodium protein, unknown function
- PF3D7_1209700
- PF3D7_1209800: ATP synthase mitochondrial F1 complex assembly factor 1, putative
- PF3D7_1210000: 50S ribosomal protein L1, apicoplast, putative
- PF3D7_1210100: syntaxin, Qa-SNARE family
- PF3D7_1210200: zinc finger protein, putative
- PF3D7_1210300
- PF3D7_1210500
- PF3D7_1210700: conserved Plasmodium protein, unknown function
- PF3D7_1211100: HSP20-like chaperone
- PF3D7_1211200: conserved Plasmodium protein, unknown function
- PF3D7_1211500: ribosomal protein S18, mitochondrial
- PF3D7_1212100: peripheral plastid protein 1, putative
- PF3D7_1212200
- PF3D7_1212400: tetratricopeptide repeat protein
- PF3D7_1212500: glycerol-3-phosphate 1-O-acyltransferase
- PF3D7_1213200: mediator of RNA polymerase II transcription subunit 18,
- PF3D7_1213300: conserved Plasmodium protein, unknown function
- PF3D7_1214000
- PF3D7_1214200: histone-lysine n-methyltransferase SET5
- PF3D7_1214700
- PF3D7_1214800: conserved Plasmodium protein, unknown function
- PF3D7_1214900: conserved Plasmodium membrane protein, unknown function
- PF3D7_1215400: conserved Plasmodium protein, unknown function
- PF3D7_1215500
- PF3D7_1215600: conserved Plasmodium protein, unknown function
- PF3D7_1216400: conserved Plasmodium membrane protein, unknown function
- PF3D7_1216500: male development gene 1
- PF3D7_1216600: cell traversal protein for ookinetes and sporozoites
- PF3D7_1216700: perforin-like protein 2
- PF3D7_1217000: conserved Plasmodium protein, unknown function
- PF3D7_1217400: conserved Plasmodium protein, unknown function
- PF3D7_1217500
- PF3D7_1217700
- PF3D7_1218200: symplekin domain-containing protein, putative
- PF3D7_1218700
- PF3D7_1218800: secreted ookinete protein, putative
- PF3D7_1219300: erythrocyte membrane protein 1, PfEMP1
- PF3D7_1219800: conserved Plasmodium protein, unknown function
- PF3D7_1220600
- PF3D7_1220700
- PF3D7_1221000: histone-lysine N-methyltransferase, H3 lysine-4 specific
- PF3D7_1221100: conserved Plasmodium protein, unknown function
- PF3D7_1221200: conserved Plasmodium protein, unknown function
- PF3D7_1221300: conserved Plasmodium protein, unknown function
- PF3D7_1221400: inner membrane complex protein 1h, putative
- PF3D7_1221500
- PF3D7_1221700: FbpA domain protein, putative
- PF3D7_1221800: conserved Plasmodium protein, unknown function
- PF3D7_1221900: conserved Plasmodium membrane protein, unknown function
- PF3D7_1222400: AP2 domain transcription factor
- PF3D7_1222600: AP2 domain transcription factor AP-G
- PF3D7_1222700: glideosome-associated protein 45
- PF3D7_1222800
- PF3D7_1222900
- PF3D7_1223000
- PF3D7_1223200: nucleus export protein BRR6, putative
- PF3D7_1223500: conserved Plasmodium protein, unknown function
- PF3D7_1223600: conserved Plasmodium protein, unknown function
- PF3D7_1223700: vacuolar iron transporter. VIT
- PF3D7_1224100
- PF3D7_1224700: conserved Plasmodium protein, unknown function
- PF3D7_1224800
- PF3D7_1225000
- PF3D7_1225300: rRNA-processing protein fcf1, putative
- PF3D7_1225400
- PF3D7_1225600: conserved Plasmodium protein, unknown function
- PF3D7_1225900
- PF3D7_1226000
- PF3D7_1226100: haloacid dehalogenase-like hydrolase, putative
- PF3D7_1226300: haloacid dehalogenase-like hydrolase, putative
- PF3D7_1226400: Regulator of MON1-CCZ1 complex
- PF3D7_1226900: parasitophorous vacuolar protein 2
- PF3D7_1227000
- PF3D7_1227300
- PF3D7_1227600: kinetochore protein SPC24, putative
- PF3D7_1227900: RNA pseudouridylate synthase, putative
- PF3D7_1228000: wpp motif-containing protein, putative
- PF3D7_1228200
- PF3D7_1228700
- PF3D7_1228800: WD repeat-containing protein, putative
- PF3D7_1228900
- PF3D7_1229000: conserved Plasmodium membrane protein, unknown function
- PF3D7_1229300: phil1-interacting candidate pic1
- PF3D7_1230100: thioredoxin-like associated protein 1, putative
- PF3D7_1230300
- PF3D7_1230400: ATP-dependent protease subunit ClpQ
- PF3D7_1231000: conserved Plasmodium protein, unknown function
- PF3D7_1231400: membrane protein icm1
- PF3D7_1231700: conserved Plasmodium protein, unknown function
- PF3D7_1231900: WD repeat-containing protein, putative
- PF3D7_1232600
- PF3D7_1232700: Nd9 protein
- PF3D7_1232800: conserved Plasmodium protein, unknown function
- PF3D7_1233100
- PF3D7_1233200: conserved Plasmodium protein, unknown function
- PF3D7_1233300: pentatricopeptide repeat domain-containing protein, putative
- PF3D7_1233400: conserved Plasmodium membrane protein, unknown function
- PF3D7_1233800: conserved Plasmodium protein, unknown function
- PF3D7_1234000
- PF3D7_1234400: microgamete surface protein migs, putative
- PF3D7_1234600: protein TOC75, putative
- PF3D7_1234700: upregulated in late gametocytes ULG8; CPW-WPC family protein
- PF3D7_1234900: chch domain-containing protein, putative
- PF3D7_1235100
- PF3D7_1235200: V-type K+-independent H+-translocating inorganic pyrophosphatase, VP2
- PF3D7_1235800
- PF3D7_1236200: conserved Plasmodium protein, unknown function
- PF3D7_1236400: conserved Plasmodium protein, unknown function
- PF3D7_1236500: conserved Plasmodium protein, unknown function
- PF3D7_1236900: conserved Plasmodium protein, unknown function
- PF3D7_1237300: conserved Plasmodium protein, unknown function
- PF3D7_1237400: hydrolase, putative
- PF3D7_1237700: conserved protein, unknown function
- PF3D7_1237900: conserved Plasmodium protein, unknown function
- PF3D7_1238000: COPI associated protein, putative
- PF3D7_1238200
- PF3D7_1238400
- PF3D7_1238600: sphingomyelin phosphodiesterase
- PF3D7_1239100: ribosomal protein L23, mitochondrial, putative
- PF3D7_1239200: transcription factor with AP2 domain(s)
- PF3D7_1239400
- PF3D7_1240100: early transcribed membrane protein 12
- PF3D7_1240300: erythrocyte membrane protein 1, PfEMP1
- PF3D7_1240900: erythrocyte membrane protein 1, PfEMP1
- PF3D7_1241300: ribosome-binding factor a, putative
- PF3D7_1241400: RNA-binding protein, putative
- PF3D7_1241500
- PF3D7_1242000: sulfhydryl oxidase, putative
- PF3D7_1242100
- PF3D7_1242300: conserved Plasmodium membrane protein, unknown function
- PF3D7_1242400: GAS8-like protein, putative
- PF3D7_1242500
- PF3D7_1242900: mitochondrial import inner membrane translocase subunit TIM13, putative
- PF3D7_1243300
- PF3D7_1243400
- PF3D7_1244500: pimms57 protein
- PF3D7_1244900
- PF3D7_1245000: 5-formyltetrahydrofolate cyclo-ligase, putative
- PF3D7_1245200: conserved Plasmodium membrane protein, unknown function
- PF3D7_1245500
- PF3D7_1246000
- PF3D7_1246300: kelch13 interaction candidate kic4
- PF3D7_1246500: methyltransferase, putative
- PF3D7_1246700
- PF3D7_1247200
- PF3D7_1247600: uroporphyrinogen-iii synthase, putative
- PF3D7_1247700
- PF3D7_1248000: tRNA-splicing endonuclease, putative
- PF3D7_1248300: conserved Plasmodium membrane protein, unknown function
- PF3D7_1248400: conserved Plasmodium protein, unknown function
- PF3D7_1248600: conserved Plasmodium protein, unknown function
- PF3D7_1248800
- PF3D7_1249000: conserved Plasmodium membrane protein, unknown function
- PF3D7_1249100: thump domain-containing protein, putative
- PF3D7_1249200
- PF3D7_1249600: leucine-rich repeat protein
- PF3D7_1249700
- PF3D7_1250000: rRNA-processing protein fcf2, putative
- PF3D7_1250400: conserved Plasmodium protein, unknown function
- PF3D7_1250700: transcription initiation factor iia subunit 2, putative
- PF3D7_1250900
- PF3D7_1251100: conserved Plasmodium protein, unknown function
- PF3D7_1251600: conserved Plasmodium protein, unknown function
- PF3D7_1251800
- PF3D7_1252100: rhoptry neck protein 3
- PF3D7_1252200: chitinase
- PF3D7_1252300: conserved Plasmodium protein, unknown function
- PF3D7_1252500: Plasmodium exported protein, unknown function
- PF3D7_1252700: Plasmodium exported protein (PHISTb), unknown function
- PF3D7_1252800
- PF3D7_1252900: Plasmodium exported protein, unknown function
- PF3D7_1253100: Plasmodium exported protein (PHISTa), unknown function
- PF3D7_1253200: hypothetical protein
- PF3D7_1253500: Plasmodium exported protein, unknown function
- PF3D7_1253800: Plasmodium exported protein (PHISTa), unknown function
- PF3D7_1254000: rifin
- PF3D7_1254200: rifin
- PF3D7_1254300: PIR protein stevor
- PF3D7_1254400: rifin
- PF3D7_1254500: rifin
- PF3D7_1254600: stevor PIR protein
- PF3D7_1254700: rifin
- PF3D7_1254800: rifin
- PF3D7_1254900: Plasmodium exported protein, unknown function, fragment
- PF3D7_1255000: rifin PIR protein
- PF3D7_1255100: rifin
- PF3D7_1255200: erythrocyte membrane protein 1, PfEMP1
- PF3D7_1300200: rifin PIR protein
- PF3D7_1300400: PIR protein rifin
- PF3D7_1300600: rifin PIR protein
- PF3D7_1300700: PIR protein rifin
- PF3D7_1300900: PIR protein stevor
- PF3D7_1301500: Plasmodium exported protein (PHISTa), unknown function
- PF3D7_1301600: erythrocyte binding antigen-140
- PF3D7_1301700: cx3cl1-binding protein 2, gametocyte exported protein 7, GEXP7
- PF3D7_1301800: surface-associated interspersed protein 13.1 (SURFIN 13.1), pseudogene
- PF3D7_1301900: Plasmodium exported protein, unknown function
- PF3D7_1302000: EMP1-trafficking protein
- PF3D7_1302100: gamete antigen 27/25
- PF3D7_1302200: early transcribed membrane protein 13
- PF3D7_1302300: Plasmodium exported protein, unknown function
- PF3D7_1302400: conserved Plasmodium membrane protein, unknown function
- PF3D7_1302900
- PF3D7_1303300
- PF3D7_1303600
- PF3D7_1303700
- PF3D7_1303900: GINS complex, subunit Psf3
- PF3D7_1304200: CorA-like Mg2+ transporter protein, putative, MIT2
- PF3D7_1304400: PUB domain-containing protein, putative
- PF3D7_1304500: small heat shock protein, putative
- PF3D7_1304600: conserved Plasmodium protein, unknown function
- PF3D7_1305000: MCL1 domain-containing protein, putative
- PF3D7_1305100: protein AMR3
- PF3D7_1305200: AP2 domain transcription factor, putative
- PF3D7_1305600: site-2 protease s2p, putative
- PF3D7_1305700
- PF3D7_1305800
- PF3D7_1305900
- PF3D7_1306000
- PF3D7_1306100
- PF3D7_1306300: SAM dependent methyltransferase, putative
- PF3D7_1306700
- PF3D7_1307400
- PF3D7_1307500: conserved Plasmodium protein, unknown function
- PF3D7_1307600: DNA-directed RNA polymerase subunit alpha, putative
- PF3D7_1307700: Tom1-like protein, putative
- PF3D7_1307900: tripartite motif protein, putative
- PF3D7_1308000: conserved Plasmodium membrane protein, unknown function
- PF3D7_1308500: conserved Plasmodium protein, unknown function
- PF3D7_1308600
- PF3D7_1308800: tyrosine recombinase
- PF3D7_1309000: conserved Plasmodium protein, unknown function
- PF3D7_1309800: homeobox-like domain-containing protein, putative
- PF3D7_1309900: succinate dehydrogenase assembly factor 2, putative
- PF3D7_1310100
- PF3D7_1310200
- PF3D7_1310400: conserved Plasmodium protein, unknown function
- PF3D7_1310500: er membrane protein complex subunit 7, putative
- PF3D7_1310700: PhIL1-interacting protein PhIP
- PF3D7_1310900: ribosomal protein S15, mitochondrial, putativee
- PF3D7_1311000: protein ISD11, putative
- PF3D7_1311600: conserved Plasmodium protein, unknown function
- PF3D7_1312200
- PF3D7_1312700: conserved plasmodium protein, unknown function
- PF3D7_1312800: protein aap2, putative
- PF3D7_1313100
- PF3D7_1313300: peptidyl-prolyl cis-trans isomerase, putative
- PF3D7_1313500: conserved Plasmodium membrane protein, unknown function
- PF3D7_1313600: clu domain-containing protein, putative
- PF3D7_1314000
- PF3D7_1314100: conserved Plasmodium protein, unknown function
- PF3D7_1314200: telomerase reverse transcriptase
- PF3D7_1314300: macro domain-containing protein, putative
- PF3D7_1314400
- PF3D7_1314800: ubiquitin-like protein, putative
- PF3D7_1315000: conserved protein, unknown function
- PF3D7_1315300: conserved Plasmodium protein, unknown function
- PF3D7_1315400: zinc finger (CCCH type) protein, putative
- PF3D7_1315500
- PF3D7_1316300
- PF3D7_1316400: SAS6-like protein, putative
- PF3D7_1316700: conserved Plasmodium protein, unknown function
- PF3D7_1316800: protein transport protein SEC20, putative
- PF3D7_1317300: RNA-binding protein, putative
- PF3D7_1317400: zinc finger protein, putative
- PF3D7_1317500
- PF3D7_1317600: conserved Plasmodium protein, unknown function
- PF3D7_1317700
- PF3D7_1317900: nucleolar complex protein 4, putative
